GMP reductase 2 (gene GMPR2, UniProt Q32L93, BMDBP00432)

Organism: Bos taurus
Type: enzyme
EC: 1.7.1.7
General function: Nucleotide transport and metabolism
Specific function: Catalyzes the irreversible NADPH-dependent deamination of GMP to IMP. It functions in the conversion of nucleobase, nucleoside and nucleotide derivatives of G to A nucleotides, and in maintaining the intracellular balance of A and G nucleotides (Probable). Plays a role in modulating cellular differentiation (By similarity).

Pathways:
Purine Metabolism (SMP0087239)

Associated metabolites:
Inosinic acid; Inosine triphosphate; NADP; NADPH; Potassium; Guanosine monophosphate